Reaction: heptosyl-heptosyl-kdo2-lipidA (MNXM1363946) + ATP (MNXM3) = H(+) (MNXM1) + ADP (MNXM40333) + phospho-heptosyl-heptosyl-Kdo2-lipidA (MNXM75132)
Mass and charge balanced.
Compounds:
- heptosyl-heptosyl-kdo2-lipidA (MNXM1363946; seedM:cpd15484), C124H220N2O51P2, charge -6, SMILES CCCCCCCCCCCCCC(=O)O[C@H](CCCCCCCCCCC)CC(=O)O[C@@H]1[C@@H](NC(=O)C[C@@H](CCCCCCCCCCC)OC(=O)CCCCCCCCCCC)[C@H](OC[C@H]2O[C@H](OP(=O)([O-])[O-])[C@H](NC(=O)C[C@H](O)CCCCCCCCCCC)[C@@H](OC(=O)C[C@H](O)CCCCCCCCCCC)[C@@H]2O)O[C@H](CO[C@]2(C(=O)[O-])C[C@@H](O[C@]3(C(=O)[O-])C[C@@H](O)[C@@H](O)[C@@H]([C@H](O)CO)O3)[C@@H](O[C@H]3O[C@H]([C@@H](O)CO)[C@@H](O)[C@H](O[C@@H]4O[C@H]([C@H](O)CO)[C@@H](O)[C@H](O)[C@@H]4O)[C@@H]3O)[C@@H]([C@H](O)CO)O2)[C@H]1OP(=O)([O-])[O-]
- ATP (MNXM3; chebi:30616), C10H12N5O13P3, charge -4, SMILES NC1=NC=NC2=C1N=CN2[C@@H]1O[C@H](COP(=O)([O-])OP(=O)([O-])OP(=O)([O-])[O-])[C@@H](O)[C@H]1O
- H(+) (MNXM1; mnx:PROTON), H, charge 1, SMILES [H+]
- ADP (MNXM40333; chebi:456216), C10H12N5O10P2, charge -3, SMILES NC1=NC=NC2=C1N=CN2[C@@H]1O[C@H](COP(=O)([O-])OP(=O)([O-])[O-])[C@@H](O)[C@H]1O
- phospho-heptosyl-heptosyl-Kdo2-lipidA (MNXM75132; metacycM:CPD0-2240), C124H219N2O54P3, charge -8, SMILES CCCCCCCCCCCCCC(=O)O[C@H](CCCCCCCCCCC)CC(=O)O[C@@H]1[C@@H](NC(=O)C[C@@H](CCCCCCCCCCC)OC(=O)CCCCCCCCCCC)[C@H](OC[C@H]2O[C@H](OP(=O)([O-])[O-])[C@H](NC(=O)C[C@H](O)CCCCCCCCCCC)[C@@H](OC(=O)C[C@H](O)CCCCCCCCCCC)[C@@H]2O)O[C@H](CO[C@]2(C(=O)[O-])C[C@@H](O[C@]3(C(=O)[O-])C[C@@H](O)[C@@H](O)[C@@H]([C@H](O)CO)O3)[C@@H](O[C@H]3O[C@H]([C@@H](O)CO)[C@@H](O)[C@H](O[C@@H]4O[C@H]([C@H](O)CO)[C@@H](OP(=O)([O-])[O-])[C@H](O)[C@@H]4O)[C@@H]3O)[C@@H]([C@H](O)CO)O2)[C@H]1OP(=O)([O-])[O-]

The same reaction in each source database:
- ModelSEED: ATP + heptosyl-heptosyl-kdo2-lipidA = ADP + H+ + phospho-heptosyl-heptosyl-kdo2-lipidA

Names: LPS heptose kinase I (LPS core synthesis); HEPK1

Source identifiers: ModelSEED rxn08708
MetaNetX MNXR189532
